iNRG857_1313: Pyruvate Metabolism
Organism: Escherichia coli O83:H1 str. NRG 857C
11 reactions and 27 genes.

1. Acetate kinase (ACKr), EC 2.7.2.15, 2.7.2.1
   Acetate + ATP <-> Acetyl phosphate + ADP  (cytosol)
   Genes: NRG857_15490 or NRG857_11630 or purT [NRG857_09265]
   Rhea 11354, 11355; KEGG R00315; MetaNetX MNXR95269

2. Phosphotransacetylase (PTAr), EC 2.3.1.8
   Acetyl-CoA + Phosphate <-> Acetyl phosphate + CoA  (cytosol)
   Genes: NRG857_11635 or eutD [NRG857_12265]
   Rhea 19521, 19523; KEGG R00230; MetaNetX MNXR103319

3. Acetyl-CoA synthetase (ACS), EC 6.2.1.1
   Acetate + ATP + CoA -> Acetyl-CoA + AMP + Diphosphate  (cytosol)
   Genes: NRG857_20380
   Rhea 23179, 23178; KEGG R00235; MetaNetX MNXR95413

4. Acetaldehyde dehydrogenase (acetylating) (ACALD), EC 1.2.1.10
   Acetaldehyde + CoA + NAD+ <-> Acetyl-CoA + H+ + NADH  (cytosol)
   Genes: NRG857_06370
   Rhea 23290, 23291; KEGG R00228; MetaNetX MNXR95210

5. Pyruvate synthase (POR5)
   CoA + 2 Flavodoxin semi oxidized + Pyruvate <-> Acetyl-CoA + CO2 + 2 Flavodoxin reduced + H+  (cytosol)
   Genes: (NRG857_03090 and NRG857_06920) or (NRG857_14210 and NRG857_06920)
   MetaNetX MNXR103064

6. Alcohol dehydrogenase (ethanol) (ALCD2x), EC 1.1.1.71, 1.1.1.1
   Ethanol + NAD+ <-> Acetaldehyde + H+ + NADH  (cytosol)
   Genes: NRG857_07330 or NRG857_06370 or NRG857_01685
   Rhea 25292, 25290; KEGG R00754; MetaNetX MNXR95725

7. D-lactate dehydrogenase (LDH_D), EC 1.1.1.28
   D-Lactate + NAD+ <-> H+ + NADH + Pyruvate  (cytosol)
   Genes: NRG857_10825 or NRG857_06940
   Rhea 16370, 16371; KEGG R00704; MetaNetX MNXR101037

8. Pyruvate formate lyase (PFL), EC 2.3.1.54
   CoA + Pyruvate -> Acetyl-CoA + Formate  (cytosol)
   Genes: (pflA [NRG857_04105] and NRG857_15485) or (pflD [NRG857_19740] and NRG857_19745) or ((pflA [NRG857_04105] and NRG857_15485) and NRG857_12810)
   Rhea 11847, 11845; KEGG R00212; MetaNetX MNXR102514

9. Formate-hydrogen lyase (FHL)
   Formate + H+ -> CO2 + Hydrogen  (cytosol)
   Genes: NRG857_20460 and (NRG857_13310 and NRG857_13315 and NRG857_13320 and NRG857_13325 and NRG857_13330 and NRG857_13335)
   Rhea 27611, 27610; MetaNetX MNXR99594 Closed in the default model.

10. Pyruvate flavodoxin oxidoreductase (PFOR), EC 1.2.7.-, 1.2.7.1
   CoA + Flavodoxin (oxidized) - obsolete + H+ + Pyruvate -> Acetyl-CoA + CO2 + Flavodoxin (reduced) - obsolete  (cytosol)
   Genes: (NRG857_03090 and NRG857_06920) or (NRG857_14210 and NRG857_06920)
   KEGG R10866; MetaNetX MNXR102515

11. Oxaloacetate decarboxylase (OAADC), EC 4.1.1.3, 1.1.1.38, 1.1.1.40
   H+ + Oxaloacetate -> CO2 + Pyruvate  (cytosol)
   Genes: NRG857_09270
   Rhea 15641, 15642; KEGG R00217; MetaNetX MNXR102097